Reaction catalysed:
- pregnan-21-ol + NADP(+) = pregnan-21-al + NADPH + H(+)
Rhea reactions: pregnan-21-ol + NADP(+) = pregnan-21-al + NADPH + H(+) (RHEA:23712)

This is EC 1.1.1.151, 21-hydroxysteroid dehydrogenase (NADP(+)).
Other names: 21-hydroxy steroid (nicotinamide adenine dinucleotide phosphate) dehydrogenase; 21-hydroxy steroid dehydrogenase; 21-hydroxy steroid dehydrogenase (nicotinamide adenine dinucleotide phosphate); NADP-21-hydroxysteroid dehydrogenase
Class: Oxidoreductases (EC 1.-.-.-) > Acting on the CH-OH group of donors (EC 1.1.-.-) > With NAD(+) or NADP(+) as acceptor (EC 1.1.1.-)
Comments:
- Acts on a number of 21-hydroxycorticosteroids.
